2-tert-butylhydroquinone
Chrysemys picta, Comparative Toxicogenomics Database, MeSH C018855

Interactions in context:
- 2-tert-butylhydroquinone binds to and affects the activity of AR protein (PMID 33049310)
- 2-tert-butylhydroquinone binds to and results in increased activity of ESR1 protein (PMID 33049310)
